Organism: Escherichia coli O17:K52:H18 (strain UMN026 / ExPEC)

Sub-pathway: N-acetyl-alpha-D-glucosamine 1-phosphate from alpha-D-glucosamine 6-phosphate (route II)
Step 2 of 2: Bifunctional protein GlmU, gene glmU (ECUMN_4260), UniProt B7NF46, EC 2.7.7.23, 2.3.1.157
  alpha-D-glucosamine 1-phosphate + acetyl-CoA = N-acetyl-alpha-D-glucosamine 1-phosphate + CoA + H(+) [RHEA:13725]
  N-acetyl-alpha-D-glucosamine 1-phosphate + UTP + H(+) = UDP-N-acetyl-alpha-D-glucosamine + diphosphate [RHEA:13509]
  Cofactors: Mg(2+)
  Location: Cytoplasm
  Evidence for the pathway: by sequence model

Sub-pathway: UDP-N-acetyl-alpha-D-glucosamine from N-acetyl-alpha-D-glucosamine 1-phosphate
Step 1 of 1: Bifunctional protein GlmU, gene glmU (ECUMN_4260), UniProt B7NF46, EC 2.7.7.23, 2.3.1.157
  alpha-D-glucosamine 1-phosphate + acetyl-CoA = N-acetyl-alpha-D-glucosamine 1-phosphate + CoA + H(+) [RHEA:13725]
  N-acetyl-alpha-D-glucosamine 1-phosphate + UTP + H(+) = UDP-N-acetyl-alpha-D-glucosamine + diphosphate [RHEA:13509]
  Cofactors: Mg(2+)
  Location: Cytoplasm
  Function: Catalyzes the last two sequential reactions in the de novo biosynthetic pathway for UDP-N-acetylglucosamine (UDP-GlcNAc). The C-terminal domain catalyzes the transfer of acetyl group from acetyl coenzyme A to glucosamine-1-phosphate (GlcN-1-P) to produce N-acetylglucosamine-1-phosphate (GlcNAc-1-P), which is converted into UDP-GlcNAc by the transfer of uridine 5-monophosphate (from uridine 5-triphosphate), a reaction catalyzed by the N-terminal domain.
  Evidence for the pathway: by sequence model

Pathway: UDP-N-acetyl-alpha-D-glucosamine biosynthesis (nucleotide-sugar biosynthesis) in Escherichia coli O17:K52:H18 (strain UMN026 / ExPEC).
